Reaction: 3-oxododecanoyl-CoA (MNXM1364016) + H(+) (MNXM1) + NADPH (MNXM738702) = (3R)-3-hydroxydodecanoyl-CoA (MNXM4926) + NADP(+) (MNXM5)
Mass and charge balanced.
Compounds:
- 3-oxododecanoyl-CoA (MNXM1364016; chebi:62615), C33H52N7O18P3S, charge -4, SMILES CCCCCCCCCC(=O)CC(=O)SCCNC(=O)CCNC(=O)[C@H](O)C(C)(C)COP(=O)([O-])OP(=O)([O-])OC[C@H]1O[C@@H](N2C=NC3=C2N=CN=C3N)[C@H](O)[C@@H]1OP(=O)([O-])[O-]
- H(+) (MNXM1; mnx:PROTON), H, charge 1, SMILES [H+]
- NADPH (MNXM738702; chebi:57783), C21H26N7O17P3, charge -4, SMILES NC(=O)C1=CN([C@@H]2O[C@H](COP(=O)([O-])OP(=O)([O-])OC[C@H]3O[C@@H](N4C=NC5=C4N=CN=C5N)[C@H](OP(=O)([O-])[O-])[C@@H]3O)[C@@H](O)[C@H]2O)C=CC1
- (3R)-3-hydroxydodecanoyl-CoA (MNXM4926; chebi:74276), C33H54N7O18P3S, charge -4, SMILES CCCCCCCCC[C@@H](O)CC(=O)SCCNC(=O)CCNC(=O)[C@H](O)C(C)(C)COP(=O)([O-])OP(=O)([O-])OC[C@H]1O[C@@H](N2C=NC3=C2N=CN=C3N)[C@H](O)[C@@H]1OP(=O)([O-])[O-]
- NADP(+) (MNXM5; chebi:58349), C21H25N7O17P3, charge -3, SMILES NC(=O)C1=CC=C[N+]([C@@H]2O[C@H](COP(=O)([O-])OP(=O)([O-])OC[C@H]3O[C@@H](N4C=NC5=C4N=CN=C5N)[C@H](OP(=O)([O-])[O-])[C@@H]3O)[C@@H](O)[C@H]2O)=C1

The same reaction in each source database:
- BiGG: Nicotinamide adenine dinucleotide phosphate + (R)-3-Hydroxydodecanoyl-CoA = 3-Oxododecanoyl-CoA + H+ + Nicotinamide adenine dinucleotide phosphate - reduced
- Rhea: (3R)-3-hydroxydodecanoyl-CoA + NADP(+) = 3-oxododecanoyl-CoA + NADPH + H(+)
- ModelSEED: NADPH + H+ + 3-Oxododecanoyl-CoA = NADP + (R)-3-Hydroxydodecanoyl-CoA

Names: R Hydroxyacyl CoANADP oxidoreductase; (R)-Hydroxyacyl-CoA:NADP oxidoreductase; RHACOAR120; acetoacetyl-CoA reductase
EC numbers: 1.1.1.36 (acetoacetyl-CoA reductase)
Source identifiers: BiGG RHACOAR120, Rhea 45848, ModelSEED rxn12768
MetaNetX MNXR188800
